Ligand: Isopentenyl pyrophosphate
Organism: Mus musculus

Receptors in cell-cell communication lists:
1. Fdps (Farnesyl pyrophosphate synthase): listed by MEBOCOST; metabolite enzyme
2. Mvk (Mevalonate kinase): listed by MEBOCOST; metabolite enzyme